1-hexadecanoyl-2-(5Z,8Z,11Z,14Z-eicosatetraenoyl)-sn-glycero-3-phosphocholine + N-(acetyl)-sphing-4-enine = 1-(5Z,8Z,11Z,14Z)-eicosatetraenoyl-N-(acetyl)-sphing-4-enine + 1-hexadecanoyl-sn-glycero-3-phosphocholine
Rhea reaction RHEA:38771

Participants:
- 1-hexadecanoyl-2-(5Z,8Z,11Z,14Z-eicosatetraenoyl)-sn-glycero-3-phosphocholine [1-palmitoyl-2-arachidonoyl-sn-glycero-3-phosphocholine]: CHEBI:73003; formula C44H80NO8P, charge 0; SMILES CCCCC/C=C\C/C=C\C/C=C\C/C=C\CCCC(=O)O[C@H](COC(=O)CCCCCCCCCCCCCCC)COP(=O)([O-])OCC[N+](C)(C)C
- N-(acetyl)-sphing-4-enine [N-acetylsphingosine]: CHEBI:46979; formula C20H39NO3, charge 0; SMILES CCCCCCCCCCCCC/C=C/[C@@H](O)[C@H](CO)NC(C)=O
- 1-(5Z,8Z,11Z,14Z)-eicosatetraenoyl-N-(acetyl)-sphing-4-enine [1-O-arachidonoyl-N-acetylsphingosine]: CHEBI:76080; formula C40H69NO4, charge 0; SMILES CCCCC/C=C\C/C=C\C/C=C\C/C=C\CCCC(=O)OC[C@H](NC(C)=O)[C@H](O)/C=C/CCCCCCCCCCCCC
- 1-hexadecanoyl-sn-glycero-3-phosphocholine: CHEBI:72998; formula C24H50NO7P, charge 0; SMILES CCCCCCCCCCCCCCCC(=O)OC[C@@H](O)COP(=O)([O-])OCC[N+](C)(C)C
Reaction SMILES (left to right): CCCCC/C=C\C/C=C\C/C=C\C/C=C\CCCC(=O)O[C@H](COC(=O)CCCCCCCCCCCCCCC)COP(=O)([O-])OCC[N+](C)(C)C.CCCCCCCCCCCCC/C=C/[C@@H](O)[C@H](CO)NC(C)=O>>CCCCC/C=C\C/C=C\C/C=C\C/C=C\CCCC(=O)OC[C@H](NC(C)=O)[C@H](O)/C=C/CCCCCCCCCCCCC.CCCCCCCCCCCCCCCC(=O)OC[C@@H](O)COP(=O)([O-])OCC[N+](C)(C)C
Status: approved, chemically balanced.
Specific form of: N-(acetyl)-sphing-4-enine + a 1,2-diacyl-sn-glycero-3-phosphocholine = 1-O-acyl-N-(acetyl)-sphing-4-enine + a 1-acyl-sn-glycero-3-phosphocholine (RHEA:44508)

Enzymes curated in Swiss-Prot (5 proteins, 5 organisms):
- Homo sapiens (Human): PLA2G15, Lysosomal phospholipase A and acyltransferase (Q8NCC3; physiological direction left-to-right; experimental; PMID:29724779)
- Mus musculus (Mouse): Pla2g15, Lysosomal phospholipase A and acyltransferase (Q8VEB4; physiological direction left-to-right; experimental; PMID:16837646)
- Bos taurus (Bovine): PLA2G15, Lysosomal phospholipase A and acyltransferase (Q8WMP9; physiological direction left-to-right; by similarity)
- Canis lupus familiaris (Dog) (Canis familiaris): PLA2G15, Lysosomal phospholipase A and acyltransferase (Q6XPZ3; physiological direction left-to-right; by similarity)
- Rattus norvegicus (Rat): Pla2g15, Lysosomal phospholipase A and acyltransferase (Q675A5; physiological direction left-to-right; by similarity)

Literature: PMID:16837646, PMID:29724779
